oleate β-oxidation

Organisms with evidence: Escherichia coli K-12 substr. MG1655
Source: MetaCyc

Reactions in order:
1. oleate + coenzyme A + ATP => oleoyl-CoA + AMP + diphosphate (EC 6.2.1.3; RXN-9644)
   enzyme: acyl-CoA synthetase [Saccharomyces cerevisiae], encoded by FAA2 (YER015W); located in peroxisomal membrane
   enzyme: oleate:CoA ligase [Arabidopsis thaliana], encoded by LACS9 (At1g77590); located in plastid envelope
   enzyme: oleate:CoA ligase (AMP-forming) [Homo sapiens], encoded by ACSL1 (P33121)
2. oleoyl-CoA + an oxidized electron-transfer flavoprotein + H+ => (2E,9Z)-octadecenoyl-CoA + a reduced electron-transfer flavoprotein (EC 1.3.8.8; RXN-17775)
   enzyme: acyl-CoA dehydrogenase [Escherichia coli], encoded by fadE (b0221); located in cytosol, inner membrane (sensu Gram-negative Bacteria)
3. (2E,9Z)-octadecenoyl-CoA + H2O <=> (S)-3-hydroxy-(9Z)-octadecenoyl-CoA (EC 4.2.1.17; RXN-17776)
   enzyme: enoyl-CoA hydratase [Escherichia coli], encoded by fadJ (b2341); located in cytosol
   enzyme: enoyl-CoA hydratase [Escherichia coli], encoded by fadB (b3846); inhibited by iodoacetamide, tris-hydrochloride
4. NAD+ + (S)-3-hydroxy-(9Z)-octadecenoyl-CoA => NADH + H+ + 3-oxo-(9Z)-octadecenoyl-CoA (EC 1.1.1.35; RXN-17777)
   enzyme: 3-hydroxyacyl-CoA dehydrogenase [Escherichia coli], encoded by fadB (b3846); inhibited by iodoacetamide, tris-hydrochloride
   enzyme: 3-hydroxyacyl-CoA dehydrogenase [Escherichia coli], encoded by fadJ (b2341); located in cytosol
5. 3-oxo-(9Z)-octadecenoyl-CoA + coenzyme A => (7Z)-hexadecenoyl-CoA + acetyl-CoA (EC 2.3.1.16; RXN-17778)
   enzyme: acetyl-CoA C-acyltransferase [Escherichia coli], encoded by fadI (b2342); located in cytosol
   enzyme: 3-ketoacyl-CoA thiolase [Escherichia coli], encoded by fadA (b3845); inhibited by iodoacetamide, tris, N-ethylmaleimide; located in cytosol
6. (7Z)-hexadecenoyl-CoA + an oxidized electron-transfer flavoprotein + H+ => (2E,7Z)-hexadecenoyl-CoA + a reduced electron-transfer flavoprotein (EC 1.3.8.8; RXN-17779)
   enzyme: acyl-CoA dehydrogenase [Escherichia coli], encoded by fadE (b0221); located in cytosol, inner membrane (sensu Gram-negative Bacteria)
7. (2E,7Z)-hexadecenoyl-CoA + H2O <=> (S)-3-hydroxy-(7Z)-hexadecenoyl-CoA (EC 4.2.1.17; RXN-17780)
   enzyme: enoyl-CoA hydratase [Escherichia coli], encoded by fadJ (b2341); located in cytosol
   enzyme: enoyl-CoA hydratase [Escherichia coli], encoded by fadB (b3846); inhibited by iodoacetamide, tris-hydrochloride
8. (S)-3-hydroxy-(7Z)-hexadecenoyl-CoA + NAD+ => 3-oxo-(7Z)-hexadecenoyl-CoA + NADH + H+ (EC 1.1.1.35; RXN-17781)
   enzyme: 3-hydroxyacyl-CoA dehydrogenase [Escherichia coli], encoded by fadJ (b2341); located in cytosol
   enzyme: 3-hydroxyacyl-CoA dehydrogenase [Escherichia coli], encoded by fadB (b3846); inhibited by tris-hydrochloride, iodoacetamide
9. 3-oxo-(7Z)-hexadecenoyl-CoA + coenzyme A => (5Z)-tetradecenoyl-CoA + acetyl-CoA (EC 2.3.1.16; RXN-17782)
   enzyme: 3-ketoacyl-CoA thiolase [Escherichia coli], encoded by fadA (b3845); inhibited by tris, N-ethylmaleimide, iodoacetamide; located in cytosol
   enzyme: acetyl-CoA C-acyltransferase [Escherichia coli], encoded by fadI (b2342); located in cytosol
10. (5Z)-tetradecenoyl-CoA + an oxidized electron-transfer flavoprotein + H+ => (2E,5Z)-tetradecenoyl-CoA + a reduced electron-transfer flavoprotein (EC 1.3.8.8; RXN-17783)
   enzyme: acyl-CoA dehydrogenase [Escherichia coli], encoded by fadE (b0221); located in cytosol, inner membrane (sensu Gram-negative Bacteria)
11. (2E,5Z)-tetradecenoyl-CoA + H2O <=> (S)-3-hydroxy-(5Z)-tetradecenoyl-CoA (EC 4.2.1.17; RXN0-5393)
   enzyme: enoyl-CoA hydratase [Escherichia coli], encoded by fadB (b3846); inhibited by tris-hydrochloride, iodoacetamide
   enzyme: enoyl-CoA hydratase [Escherichia coli], encoded by fadJ (b2341); located in cytosol
12. (S)-3-hydroxy-(5Z)-tetradecenoyl-CoA + NAD+ => 3-oxo-(5Z)-tetradecenoyl-CoA + NADH + H+ (EC 1.1.1.35, 1.1.1.211; RXN-14393)
   enzyme: 3-hydroxyacyl-CoA dehydrogenase [Escherichia coli], encoded by fadB (b3846)
   enzyme: 3-hydroxyacyl-CoA dehydrogenase [Escherichia coli], encoded by fadJ (b2341); located in cytosol
13. 3-oxo-(5Z)-tetradecenoyl-CoA + coenzyme A => (3Z)-dodec-3-enoyl-CoA + acetyl-CoA (EC 2.3.1.16; RXN-14394)
   enzyme: acetyl-CoA C-acyltransferase [Escherichia coli], encoded by fadI (b2342); located in cytosol
   enzyme: 3-ketoacyl-CoA thiolase [Escherichia coli], encoded by fadA (b3845); located in cytosol
14. (3Z)-dodec-3-enoyl-CoA <=> (2E)-dodec-2-enoyl-CoA (EC 5.3.3.8; RXN-7931)
   enzyme: Δ3,Δ2-enoyl-CoA isomerase [Saccharomyces cerevisiae], encoded by ECI1 (YLR284C)
15. (2E)-dodec-2-enoyl-CoA + H2O <=> (S)-3-hydroxydodecanoyl-CoA (EC 4.2.1.74; RXN-20675)
   enzyme: enoyl-CoA hydratase, gene not recorded
16. (S)-3-hydroxydodecanoyl-CoA + NAD+ => 3-oxododecanoyl-CoA + NADH + H+ (EC 1.1.1.35, 1.1.1.211; RXN-20676)
   enzyme: 3-hydroxyacyl-CoA dehydrogenase, gene not recorded
17. 3-oxododecanoyl-CoA + coenzyme A => decanoyl-CoA + acetyl-CoA (EC 2.3.1.16; RXN-14274)
   enzyme: decanoyl-CoA C-acyltransferase, gene not recorded
18. decanoyl-CoA + an oxidized electron-transfer flavoprotein + H+ => (2E)-dec-2-enoyl-CoA + a reduced electron-transfer flavoprotein (EC 1.3.8.7; RXN-13615)
   enzyme: decanoyl-CoA dehydrogenase [Homo sapiens], encoded by ACADM (P11310); located in mitochondrion
   enzyme: medium-chain acyl-CoA dehydrogenase [Pseudomonas aeruginosa], encoded by fadE (Q9I028)
19. (2E)-dec-2-enoyl-CoA + H2O <=> (S)-3-hydroxydecanoyl-CoA (EC 4.2.1.74; RXN-13616)
   enzyme: trans-Δ2-decenoyl-CoA hydratase [Pseudomonas aeruginosa], encoded by fadB (PA3014)
20. (S)-3-hydroxydecanoyl-CoA + NAD+ => 3-oxodecanoyl-CoA + NADH + H+ (EC 1.1.1.35; RXN-12490)
   enzyme: (S)-3-hydroxydecanoyl-CoA dehydrogenase [Pseudomonas aeruginosa], encoded by fadB (PA3014)
21. 3-oxodecanoyl-CoA + coenzyme A => octanoyl-CoA + acetyl-CoA (EC 2.3.1.16; RXN-13617)
   enzyme: acetyl-CoA C-octanoyltransferase [Pseudomonas aeruginosa], encoded by fadA (PA3013)
22. octanoyl-CoA + an oxidized electron-transfer flavoprotein + H+ => (2E)-oct-2-enoyl-CoA + a reduced electron-transfer flavoprotein (EC 1.3.8.7; RXN-14229)
   enzyme: acyl-CoA dehydrogenase, gene not recorded
23. (2E)-oct-2-enoyl-CoA + H2O <=> (S)-3-hydroxyoctanoyl-CoA (EC 4.2.1.74; RXN-20678)
   enzyme: enoyl-CoA hydratase, gene not recorded
24. (S)-3-hydroxyoctanoyl-CoA + NAD+ => 3-oxooctanoyl-CoA + NADH + H+ (EC 1.1.1.35; RXN-20679)
   enzyme: 3-hydroxyacyl-CoA dehydrogenase, gene not recorded
25. 3-oxooctanoyl-CoA + coenzyme A => hexanoyl-CoA + acetyl-CoA (EC 2.3.1.16; RXN-14277)
   enzyme: hexanoyl-CoA C-acyltransferase, gene not recorded
26. hexanoyl-CoA + an oxidized electron-transfer flavoprotein + H+ => trans-hex-2-enoyl-CoA + a reduced electron-transfer flavoprotein (EC 1.3.8.7; RXN-14278)
   enzyme: hexanoyl-CoA dehydrogenase, gene not recorded
27. trans-hex-2-enoyl-CoA + H2O <=> (S)-3-hydroxyhexanoyl-CoA (EC 4.2.1.74; RXN-12567)
   enzyme: 3-hydroxyhexanoyl-CoA dehydratase [Clostridium acetobutylicum], encoded by crt (CA_C2712)
28. (S)-3-hydroxyhexanoyl-CoA + NAD+ <=> 3-oxohexanoyl-CoA + NADH + H+ (EC 1.1.1.35; RXN-12570)
   enzyme: 3-hydroxyhexanoyl-CoA dehydrogenase [Clostridium beijerinckii], encoded by hbd (Q8RMI3)
29. 3-oxohexanoyl-CoA + coenzyme A <=> butanoyl-CoA + acetyl-CoA (EC 2.3.1.16, 2.3.1.9; RXN-12565)
   enzyme: 3-oxohexanoyl-CoA thiolase [Cupriavidus necator], encoded by bktB (H16_A1445)
30. butanoyl-CoA + an oxidized electron-transfer flavoprotein + H+ <=> crotonyl-CoA + a reduced electron-transfer flavoprotein (EC 1.3.8.1; BUTYRYL-COA-DEHYDROGENASE-RXN)
   enzyme: butanoyl-CoA dehydrogenase [Megasphaera elsdenii], encoded by bcd (Q06319); cofactors: FAD
   enzyme: butyryl-CoA dehydrogenase, gene not recorded
   enzyme: butyryl-CoA dehydrogenase [Clostridium kluyveri], encoded by bcd (A5N5C8)
   enzyme: butanoyl-CoA dehydrogenase [Homo sapiens], encoded by ACADS (P16219); cofactors: FAD; located in mitochondrion
   enzyme: butyryl-CoA dehydrogenase [Clostridium acetobutylicum], encoded by bcd (CA_C2711); cofactors: FAD
31. H2O + crotonyl-CoA <=> (S)-3-hydroxybutanoyl-CoA (EC 4.2.1.150; RXN-11667)
   enzyme: (S)-3-hydroxybutanoyl-CoA hydro-lyase (crotonoyl-CoA-forming), gene not recorded (protein enoyl-CoA hydratase subunit)
   enzyme: crotonase [Clostridium kluyveri], encoded by crt1 (A5N5C7)
   enzyme: crotonyl-CoA hydratase [Metallosphaera sedula], encoded by Msed_0399 (A4YDS4)
   enzyme: (S)-3-hydroxybutanoyl-CoA hydratase, gene not recorded (protein enoyl-CoA hydratase)
   enzyme: 3-hydroxybutyryl-CoA dehydratase [Clostridium acetobutylicum], encoded by crt (CA_C2712); inhibited by crotonyl-CoA
   enzyme: (S)-3-hydroxybutanoyl-CoA dehydrogenase [Pseudomonas putida], encoded by ech
32. (S)-3-hydroxybutanoyl-CoA + NAD+ <=> acetoacetyl-CoA + NADH + H+ (EC 1.1.1.35; RXN-11662)
   enzyme: (S)-3-hydroxybutanoyl-CoA dehydrogeanse [Methylibium petroleiphilum PM1], encoded by mdpX (A2SP28)
   enzyme: (S)-3-hydroxybutyryl-CoA dehydrogenase [Metallosphaera sedula], encoded by Msed_0399 (A4YDS4)
   enzyme: hydroxybutyryl-coA dehydrogenase [Clostridium acetobutylicum], encoded by hbd (CA_C2708)
   enzyme: (S)-3-hydroxybutyryl-CoA dehydrogenase [Clostridium beijerinckii], encoded by hbd (Q8RMI3)
33. acetoacetyl-CoA + coenzyme A <=> 2 acetyl-CoA (EC 2.3.1.16, 2.3.1.9; ACETYL-COA-ACETYLTRANSFER-RXN)
   enzyme: acetyl-CoA C-acetyltransferase [Pseudomonas simiae], encoded by PS417_10515 (A0A1N7U0F8)
   enzyme: acetyl-CoA acetyltransferase [Homo sapiens], encoded by ACAT1 (P24752); activated by Na+ (allosteric), K+ (allosteric)
   enzyme: acetyl-CoA C-acetyltransferase [Enterococcus faecalis], encoded by mvaE (Q9FD70); inhibited by coenzyme A (competitive)
   enzyme: acetyl-CoA acetyltransferase [Clostridium kluyveri], encoded by thlA1 (A5N3I5); cofactors: L-selenomethionine
   enzyme: acetyl-CoA C-acetyltransferase, gene not recorded (protein acetyl-CoA C-acetyltransferase monomer)
   enzyme: acetyl-CoA acetyltransferase [Cupriavidus necator], encoded by phbA (H16_A1438)
   enzyme: acetyl-CoA C-acetyltransferase [Cupriavidus necator], encoded by bktB (H16_A1445)
   enzyme: acetoacetyl-CoA β-ketothiolase [Metallosphaera sedula], encoded by Msed_0656 (A4YEH9)
   enzyme: acetoacetyl-CoA thiolase, gene not recorded
   enzyme: acetyl-CoA acetyltransferase [Escherichia coli], encoded by atoB (b2224); inhibited by acetoacetyl-CoA; located in cytosol
   enzyme: acetyl-CoA acetyltransferase [Cereibacter sphaeroides], encoded by phaA (Q3IZW1)
   enzyme: acetyl-CoA acetyltransferase [Homo sapiens], encoded by ACAT2 (Q9BWD1)
   enzyme: acetyl-CoA acetyltransferase [Clostridium acetobutylicum], encoded by thl (CA_C2873); inhibited by iodoacetamide, 5,5'-dithio-bis-2-nitrobenzoate, coenzyme A (competitive), ATP, butanoyl-CoA; located in cytosol
   enzyme: acetyl-CoA C-acetyltransferase [Methylibium petroleiphilum PM1], encoded by Mpe_A3367 (A2SL81)
   enzyme: acetyl-CoA acetyltransferase [Saccharomyces cerevisiae], encoded by ERG10 (YPL028W); located in cytoplasm
   enzyme: acetyl-CoA acetyltransferase [Arabidopsis thaliana], encoded by AACT2, AACT1
   enzyme: acetyl-CoA acetyltransferase [Methanothermococcus thermolithotrophicus], encoded by mvaE (A0A384E138)
34. (2E,5Z)-tetradecenoyl-CoA <=> (3E,5Z)-tetradeca-3,5-dienoyl-CoA (EC 5.3.3.8; RXN0-5391)
   enzyme: Δ3,Δ2-enoyl-CoA isomerase [Saccharomyces cerevisiae], encoded by ECI1 (YLR284C)
   enzyme: delta3-cis-delta2-trans-enoyl-CoA isomerase [Escherichia coli], encoded by fadB (b3846)
   follows step 10
35. (3E,5Z)-tetradeca-3,5-dienoyl-CoA + H2O => H+ + (3E,5Z)-tetradecadienoate + coenzyme A (EC 3.1.2.-; RXN0-5390)
   enzyme: Cytosolic acyl coenzyme A thioester hydrolase [Homo sapiens], encoded by ACOT7 (O00154); located in cytosol, mitochondrion, cytoplasm, nuclear lumen
   enzyme: acyl-CoA thioesterase [Escherichia coli], encoded by fadM (b0443); located in cytosol
   enzyme: acyl-CoA thioesterase [Saccharomyces cerevisiae], encoded by TES1 (YJR019C); inhibited by coenzyme A; located in peroxisome

Genes (36): FAA2, LACS9, ACSL1, fadE, fadJ, fadB, fadI, fadA, ECI1, ACADM, crt, hbd, bktB, bcd, ACADS, crt1, Msed_0399, ech, mdpX, PS417_10515, ACAT1, mvaE, thlA1, phbA, Msed_0656, atoB, phaA, ACAT2, thl, Mpe_A3367, ERG10, AACT2, AACT1, ACOT7, fadM, TES1

Identifier: PWY0-1337
Synonyms: oleate β-oxidation
Pathway class: Fatty Acid Degradation
Expected taxonomic range: Bacteria
References: PMID 18576672, 14707139

Summary:
Oleate can serve as the sole source of carbon for Escherichia coli. Oleate is an unsaturated fatty acid and first undergoes two rounds of β-oxidation (see fatty acid β-oxidation I), producing 2-trans,5-cis-tetradecadienoyl-CoA. The original unsaturated bond is now located in the 5 position.

While the majority of 2-trans,5-cis-tetradecadienoyl-CoA is completely degraded by further rounds of β-oxidation, approximately 10% of the substrate enters a side pathway due to the production of a 3,5-unsaturated fatty acid, 3-trans,5-cis-tetradecadienoyl-CoA, from the 2,5-unsaturated 2-trans,5-cis-tetradecadienoyl-CoA by the enoyl-CoA isomerase activity of FadB. 3-trans,5-cis-tetradecadienoyl-CoA can not be further metabolized by Escherichia coli, since the organism lacks a Delta;3,52,4-dienoyl-CoA isomerase activity. Thioesterase III liberates the CoA moiety from 3-trans,5-cis-tetradecadienoyl-CoA by hydrolysis, thus avoiding the production of a dead-end compound that traps CoA. The resulting (3E,5Z)-tetradecadienoate is secreted into the growth medium [PMID 14707139, 18576672].

Review: Clark, D.P. and Cronan, J.E., Two-Carbon Compounds and Fatty Acids as Carbon Sources, EcoSal Module 3.4.4 [ECOSAL]
